Ortholog: atroxase
KEGG ortholog K20747
EC: 3.4.24.43

Functional classification:
- KEGG Orthology (KO) > Brite Hierarchies > Protein families: metabolism > Peptidases and inhibitors
- Enzymes > 3. Hydrolases > 3.4  Acting on peptide bonds (peptidases) > 3.4.24  Metalloendopeptidases > 3.4.24.43  atroxase
- Peptidases and inhibitors > Metallo peptidases > Family M12: astacin/adamalysin family

References:
- Baker BJ et al. Nucleotide sequence encoding the snake venom fibrinolytic enzyme atroxase obtained from a Crotalus atrox venom gland cDNA library. Arch Biochem Biophys 317:357-64 (1995) PMID:7893150
- Willis TW and Tu AT. Purification and biochemical characterization of atroxase, a nonhemorrhagic fibrinolytic protease from western diamondback rattlesnake venom. Biochemistry 27:4769-77 (1988) PMID:3167016
